RHEA:22948: tagatose-bisphosphate aldolase

Enzyme classification: EC 4.1.2.40, tagatose-bisphosphate aldolase
Equation: D-tagatofuranose 1,6-bisphosphate = D-glyceraldehyde 3-phosphate + dihydroxyacetone phosphate
Left side:
- D-tagatofuranose 1,6-bisphosphate [D-tagatofuranose 1,6-bisphosphate(4−)]: CHEBI:58694; formula C6H10O12P2, charge -4; SMILES O=P([O-])([O-])OC[C@H]1OC(O)(COP(=O)([O-])[O-])[C@@H](O)[C@H]1O
Right side:
- D-glyceraldehyde 3-phosphate [D-glyceraldehyde 3-phosphate(2−)]: CHEBI:59776; formula C3H5O6P, charge -2; SMILES O=C[C@H](O)COP(=O)([O-])[O-]
- dihydroxyacetone phosphate [glycerone phosphate(2−)]: CHEBI:57642; formula C3H5O6P, charge -2; SMILES O=C(CO)COP(=O)([O-])[O-]
Reaction SMILES (left to right): O=P([O-])([O-])OC[C@H]1OC(O)(COP(=O)([O-])[O-])[C@@H](O)[C@H]1O>>[H]C(=O)[C@H](O)COP(=O)([O-])[O-].O=C(CO)COP(=O)([O-])[O-]
Status: approved, chemically balanced.
Gene Ontology function: GO:0009025 tagatose-bisphosphate aldolase activity
Cross-references: EcoCyc TAGAALDOL-RXN; MetaCyc TAGAALDOL-RXN; KEGG R01069

Enzymes curated in Swiss-Prot (108 proteins, 80 organisms):
- Escherichia coli (strain K12): kbaY, D-tagatose-1,6-bisphosphate aldolase subunit KbaY (P0AB74; experimental; PMID:10712619); gatY, D-tagatose-1,6-bisphosphate aldolase subunit GatY (P0C8J6; physiological direction left-to-right and right-to-left; experimental; PMID:11976750, PMID:8955298)
- Citrobacter koseri (strain ATCC BAA-895 / CDC 4225-83 / SGSC4696): kbaY, D-tagatose-1,6-bisphosphate aldolase subunit KbaY (A8AQ28; by sequence model)
- Enterobacter sp. (strain 638): kbaY, D-tagatose-1,6-bisphosphate aldolase subunit KbaY (A4WEV6; by sequence model)
- Enterococcus faecalis (strain ATCC 700802 / V583): lacD2, Tagatose 1,6-diphosphate aldolase 2 (Q833W8); lacD1, Tagatose 1,6-diphosphate aldolase 1 (Q837X9)
- Escherichia coli: gatY, D-tagatose-1,6-bisphosphate aldolase subunit GatY (P0C8J7); kbaY, D-tagatose-1,6-bisphosphate aldolase subunit KbaY (Q9KIP8)
- Escherichia coli (strain 55989 / EAEC): gatY, D-tagatose-1,6-bisphosphate aldolase subunit GatY (B7L9W7; by sequence model); kbaY, D-tagatose-1,6-bisphosphate aldolase subunit KbaY (B7LH72; by sequence model)
- Escherichia coli (strain ATCC 8739 / DSM 1576 / NBRC 3972 / NCIMB 8545 / WDCM 00012 / Crooks): kbaY, D-tagatose-1,6-bisphosphate aldolase subunit KbaY (B1IRH9; by sequence model); gatY, D-tagatose-1,6-bisphosphate aldolase subunit GatY (B1IYY4; by sequence model)
- Escherichia coli (strain K12 / DH10B): gatY, D-tagatose-1,6-bisphosphate aldolase subunit GatY (B1X7I7; by sequence model); kbaY, D-tagatose-1,6-bisphosphate aldolase subunit KbaY (B1XGU9; by sequence model)
- Escherichia coli (strain K12 / MC4100 / BW2952): kbaY, D-tagatose-1,6-bisphosphate aldolase subunit KbaY (C4ZR47; by sequence model); gatY, D-tagatose-1,6-bisphosphate aldolase subunit GatY (C4ZSI0; by sequence model)
- Escherichia coli (strain SE11): kbaY, D-tagatose-1,6-bisphosphate aldolase subunit KbaY (B6I1L2; by sequence model)
- Escherichia coli (strain SMS-3-5 / SECEC): kbaY, D-tagatose-1,6-bisphosphate aldolase subunit KbaY (B1LFP2; by sequence model); gatY, D-tagatose-1,6-bisphosphate aldolase subunit GatY (B1LN92; by sequence model)
- Escherichia coli (strain UTI89 / UPEC): kbaY, D-tagatose-1,6-bisphosphate aldolase subunit KbaY (Q1R6K0; by sequence model); gatY, D-tagatose-1,6-bisphosphate aldolase subunit GatY (Q1R9X7; by sequence model)
- Escherichia coli O127:H6 (strain E2348/69 / EPEC): gatY, D-tagatose-1,6-bisphosphate aldolase subunit GatY (B7UFB3; by sequence model); kbaY, D-tagatose-1,6-bisphosphate aldolase subunit KbaY (B7UJ37; by sequence model)
- Escherichia coli O139:H28 (strain E24377A / ETEC): gatY, D-tagatose-1,6-bisphosphate aldolase subunit GatY (A7ZNR5; by sequence model); kbaY, D-tagatose-1,6-bisphosphate aldolase subunit KbaY (A7ZS33; by sequence model)
- Escherichia coli O157:H7: kbaY, D-tagatose-1,6-bisphosphate aldolase subunit KbaY (P0AB76; by sequence model); gatY, D-tagatose-1,6-bisphosphate aldolase subunit GatY (Q8X4R2; by sequence model)
- Escherichia coli O157:H7 (strain EC4115 / EHEC): kbaY, D-tagatose-1,6-bisphosphate aldolase subunit KbaY (B5YS30; by sequence model); gatY, D-tagatose-1,6-bisphosphate aldolase subunit GatY (B5YV43; by sequence model)
- Escherichia coli O17:K52:H18 (strain UMN026 / ExPEC): gatY, D-tagatose-1,6-bisphosphate aldolase subunit GatY (B7NCC6; by sequence model); kbaY, D-tagatose-1,6-bisphosphate aldolase subunit KbaY (B7NDC5; by sequence model)
- Escherichia coli O1:K1 / APEC: gatY, D-tagatose-1,6-bisphosphate aldolase subunit GatY (A1ACW2; by sequence model); kbaY, D-tagatose-1,6-bisphosphate aldolase subunit KbaY (A1AG46; by sequence model)
- Escherichia coli O45:K1 (strain S88 / ExPEC): kbaY, D-tagatose-1,6-bisphosphate aldolase subunit KbaY (B7MB62; by sequence model); gatY, D-tagatose-1,6-bisphosphate aldolase subunit GatY (B7MEF1; by sequence model)
- Escherichia coli O6:H1 (strain CFT073 / ATCC 700928 / UPEC): kbaY, D-tagatose-1,6-bisphosphate aldolase subunit KbaY (P0AB75; by sequence model); gatY, D-tagatose-1,6-bisphosphate aldolase subunit GatY (Q8FFY7; by sequence model)
- Escherichia coli O6:K15:H31 (strain 536 / UPEC): kbaY, D-tagatose-1,6-bisphosphate aldolase subunit KbaY (Q0TCW8; by sequence model); gatY, D-tagatose-1,6-bisphosphate aldolase subunit GatY (Q0TFZ6; by sequence model)
- Escherichia coli O7:K1 (strain IAI39 / ExPEC): kbaY, D-tagatose-1,6-bisphosphate aldolase subunit KbaY (B7NKL0; by sequence model); gatY, D-tagatose-1,6-bisphosphate aldolase subunit GatY (B7NPN7; by sequence model)
- Escherichia coli O8 (strain IAI1): kbaY, D-tagatose-1,6-bisphosphate aldolase subunit KbaY (B7M045; by sequence model); gatY, D-tagatose-1,6-bisphosphate aldolase subunit GatY (B7M477; by sequence model)
- Escherichia coli O81 (strain ED1a): kbaY, D-tagatose-1,6-bisphosphate aldolase subunit KbaY (B7N0S6; by sequence model)
- Escherichia coli O9:H4 (strain HS): gatY, D-tagatose-1,6-bisphosphate aldolase subunit GatY (A8A1W1; by sequence model); kbaY, D-tagatose-1,6-bisphosphate aldolase subunit KbaY (A8A4V3; by sequence model)
- Escherichia fergusonii (strain ATCC 35469 / DSM 13698 / CCUG 18766 / IAM 14443 / JCM 21226 / LMG 7866 / NBRC 102419 / NCTC 12128 / CDC 0568-73): kbaY, D-tagatose-1,6-bisphosphate aldolase subunit KbaY (B7LMU4; by sequence model)
- Klebsiella oxytoca: gatY, D-tagatose-1,6-bisphosphate aldolase subunit GatY (Q8VS16)
- Klebsiella pneumoniae subsp. pneumoniae (strain ATCC 700721 / MGH 78578): gatY, D-tagatose-1,6-bisphosphate aldolase subunit GatY (A6TEF4; by sequence model)
- Lactococcus lactis subsp. lactis (Streptococcus lactis): lacD, Tagatose 1,6-diphosphate aldolase (P26593)
- Listeria innocua serovar 6a (strain ATCC BAA-680 / CLIP 11262): lacD, Tagatose 1,6-diphosphate aldolase (Q92EB7; by sequence model)
- Listeria monocytogenes serotype 4a (strain HCC23): lacD, Tagatose 1,6-diphosphate aldolase (B8DA86; by sequence model)
- Listeria monocytogenes serotype 4b (strain CLIP80459): lacD, Tagatose 1,6-diphosphate aldolase (C1L056; by sequence model)
- Listeria monocytogenes serotype 4b (strain F2365): lacD, Tagatose 1,6-diphosphate aldolase (Q723B1; by sequence model)
- Listeria monocytogenes serovar 1/2a (strain ATCC BAA-679 / EGD-e): lacD, Tagatose 1,6-diphosphate aldolase (Q8Y9I9; by sequence model)
- Salmonella arizonae (strain ATCC BAA-731 / CDC346-86 / RSK2980): kbaY, D-tagatose-1,6-bisphosphate aldolase subunit KbaY (A9MPP7; by sequence model)
- Salmonella choleraesuis (strain SC-B67): gatY, D-tagatose-1,6-bisphosphate aldolase subunit GatY (Q57JK9; by sequence model)
- Salmonella enteritidis PT4 (strain P125109): gatY, D-tagatose-1,6-bisphosphate aldolase subunit GatY (B5QZS8; by sequence model)
- Salmonella gallinarum (strain 287/91 / NCTC 13346): gatY, D-tagatose-1,6-bisphosphate aldolase subunit GatY (B5REK6; by sequence model)
- Salmonella heidelberg (strain SL476): gatY, D-tagatose-1,6-bisphosphate aldolase subunit GatY (B4TIX9; by sequence model)
- Salmonella newport (strain SL254): gatY, D-tagatose-1,6-bisphosphate aldolase subunit GatY (B4T6B9; by sequence model)
- Salmonella paratyphi A (strain AKU_12601): gatY, D-tagatose-1,6-bisphosphate aldolase subunit GatY (B5BGG5; by sequence model)
- Salmonella paratyphi A (strain ATCC 9150 / SARB42): gatY, D-tagatose-1,6-bisphosphate aldolase subunit GatY (Q5PL86; by sequence model)
- Salmonella paratyphi B (strain ATCC BAA-1250 / SPB7): gatY, D-tagatose-1,6-bisphosphate aldolase subunit GatY (A9N6Z8; by sequence model)
- Salmonella paratyphi C (strain RKS4594): gatY, D-tagatose-1,6-bisphosphate aldolase subunit GatY (C0PZ24; by sequence model)
- Salmonella schwarzengrund (strain CVM19633): gatY, D-tagatose-1,6-bisphosphate aldolase subunit GatY (B4TWB0; by sequence model)
- Salmonella typhi: gatY, D-tagatose-1,6-bisphosphate aldolase subunit GatY (Q8XGZ9; by sequence model)
- Salmonella typhimurium (strain LT2 / SGSC1412 / ATCC 700720): gatY, D-tagatose-1,6-bisphosphate aldolase subunit GatY (Q7CPQ7; by sequence model)
- Shigella boydii serotype 18 (strain CDC 3083-94 / BS512): gatY, D-tagatose-1,6-bisphosphate aldolase subunit GatY (B2TY92; by sequence model)
- Shigella boydii serotype 4 (strain Sb227): gatY, D-tagatose-1,6-bisphosphate aldolase subunit GatY (Q323C6; by sequence model)
- Shigella dysenteriae serotype 1 (strain Sd197): gatY, D-tagatose-1,6-bisphosphate aldolase subunit GatY (Q32EA9; by sequence model)
- Shigella flexneri: gatY, D-tagatose-1,6-bisphosphate aldolase subunit GatY (Q83QY5; by sequence model)
- Shigella flexneri serotype 5b (strain 8401): gatY, D-tagatose-1,6-bisphosphate aldolase subunit GatY (Q0T342; by sequence model)
- Shigella sonnei (strain Ss046): gatY, D-tagatose-1,6-bisphosphate aldolase subunit GatY (Q3Z0B4; by sequence model)
- Staphylococcus aureus (strain COL): lacD, Tagatose 1,6-diphosphate aldolase (Q5HE13; by sequence model)
- Staphylococcus aureus (strain JH1): lacD, Tagatose 1,6-diphosphate aldolase (A6U3S2; by sequence model)
- Staphylococcus aureus (strain JH9): lacD, Tagatose 1,6-diphosphate aldolase (A5IUY1; by sequence model)
- Staphylococcus aureus (strain MRSA252): lacD, Tagatose 1,6-diphosphate aldolase (Q6GEN7; by sequence model)
- Staphylococcus aureus (strain MSSA476): lacD, Tagatose 1,6-diphosphate aldolase (Q6G7C2; by sequence model)
- Staphylococcus aureus (strain MW2): lacD, Tagatose 1,6-diphosphate aldolase (Q8NVC9; by sequence model)
- Staphylococcus aureus (strain Mu3 / ATCC 700698): lacD, Tagatose 1,6-diphosphate aldolase (A7X574; by sequence model)
- Staphylococcus aureus (strain Mu50 / ATCC 700699): lacD, Tagatose 1,6-diphosphate aldolase (P0A009)
- Staphylococcus aureus (strain N315): lacD, Tagatose 1,6-diphosphate aldolase (P0A010)
- Staphylococcus aureus (strain NCTC 8325 / PS 47): lacD, Tagatose 1,6-diphosphate aldolase (P0A011)
- Staphylococcus aureus (strain Newman): lacD, Tagatose 1,6-diphosphate aldolase (A6QJ36; by sequence model)
- Staphylococcus aureus (strain USA300 / TCH1516): lacD, Tagatose 1,6-diphosphate aldolase (A8YYF9; by sequence model)
- Staphylococcus aureus (strain USA300): lacD, Tagatose 1,6-diphosphate aldolase (Q2FEU0; by sequence model)
- Staphylococcus aureus (strain bovine RF122 / ET3-1): lacD, Tagatose 1,6-diphosphate aldolase (Q2YYJ6; by sequence model)
- Staphylococcus epidermidis (strain ATCC 12228 / FDA PCI 1200): lacD, Tagatose 1,6-diphosphate aldolase (Q8CNF5; by sequence model)
- Staphylococcus epidermidis (strain ATCC 35984 / DSM 28319 / BCRC 17069 / CCUG 31568 / BM 3577 / RP62A): lacD, Tagatose 1,6-diphosphate aldolase (Q5HM38; by sequence model)
- Staphylococcus haemolyticus (strain JCSC1435): lacD, Tagatose 1,6-diphosphate aldolase (Q4L871; by sequence model)
- Streptococcus agalactiae serotype III (strain NEM316): lacD1, Tagatose 1,6-diphosphate aldolase 1 (Q8E347; by sequence model); lacD2, Tagatose 1,6-diphosphate aldolase 2 (Q8E4R8)
- Streptococcus agalactiae serotype V (strain ATCC BAA-611 / 2603 V/R): lacD, Tagatose 1,6-diphosphate aldolase (Q8DXC3; by sequence model)
- Streptococcus mutans serotype c (strain ATCC 700610 / UA159): lacD1, Tagatose 1,6-diphosphate aldolase 1 (P26425); lacD2, Tagatose 1,6-diphosphate aldolase 2 (Q8DWE5)
- Streptococcus pneumoniae (strain ATCC BAA-255 / R6): lacD, Tagatose 1,6-diphosphate aldolase (Q8DPP2; by sequence model)
- Streptococcus pneumoniae serotype 4 (strain ATCC BAA-334 / TIGR4): lacD, Tagatose 1,6-diphosphate aldolase (Q97QL3; by sequence model)
- Streptococcus pyogenes serotype M1: lacD1, Tagatose 1,6-diphosphate aldolase 1 (P63703); lacD2, Tagatose 1,6-diphosphate aldolase 2 (P63705)
- Streptococcus pyogenes serotype M18 (strain MGAS8232): lacD1, Tagatose 1,6-diphosphate aldolase 1 (P63704); lacD2, Tagatose 1,6-diphosphate aldolase 2 (P63706)
- Streptococcus pyogenes serotype M3 (strain ATCC BAA-595 / MGAS315): lacD1, Tagatose 1,6-diphosphate aldolase 1 (P0DC14); lacD2, Tagatose 1,6-diphosphate aldolase 2 (P0DC16)
- Streptococcus pyogenes serotype M3 (strain SSI-1): lacD1, Tagatose 1,6-diphosphate aldolase 1 (P0DC15); lacD2, Tagatose 1,6-diphosphate aldolase 2 (P0DC17)
- Streptococcus pyogenes serotype M6 (strain ATCC BAA-946 / MGAS10394): lacD2, Tagatose 1,6-diphosphate aldolase 2 (Q5X9Y4; by sequence model); lacD1, Tagatose 1,6-diphosphate aldolase 1 (Q5XAI4; by sequence model)

Literature: PMID:1901863
